Organism: Homo sapiens
Source: HGNC, mainclass

Members (5):
1. CASC3, EIF4A3, MAGOH, MAGOHB, RBM8A

Category: Exon junction complex